MNXR198667: reaction in the MetaNetX namespace

Reaction: GDP + alpha-D-Col-(1->2)-beta-D-Gal-(1->3)-alpha-D-GlcNAc-PP-Und = beta-D-galactosyl-(1->3)-N-acetyl-D-glucosamine + GDP-beta-L-colitose
Not balanced or not checked.
Compounds:
- GDP (MNXM1103285; chebi:58189), C10H12N5O11P2, charge -3, SMILES NC1=NC2=C(N=CN2[C@@H]2O[C@H](COP(=O)([O-])OP(=O)([O-])[O-])[C@@H](O)[C@H]2O)C(=O)N1
- alpha-D-Col-(1->2)-beta-D-Gal-(1->3)-alpha-D-GlcNAc-PP-Und (MNXM1364306; metacycM:CPD-18920), C75H123NO20P2, charge -2, SMILES CC(=O)N[C@H]1[C@@H](OP(=O)([O-])OP(=O)([O-])OC/C=C(/C)CC/C=C(/C)CC/C=C(/C)CC/C=C(/C)CC/C=C(/C)CC/C=C(/C)CC/C=C(/C)CC/C=C(/C)CC/C=C(\C)CC/C=C(\C)CCC=C(C)C)O[C@H](CO)[C@@H](O)[C@@H]1O[C@@H]1O[C@H](CO)[C@H](O)[C@H](O)[C@H]1O[C@@H]1O[C@@H](C)[C@@H](O)C[C@@H]1O
- beta-D-galactosyl-(1->3)-N-acetyl-D-glucosamine (MNXM1106995; chebi:27707), C14H25NO11, charge 0, SMILES CC(=O)N[C@H]1C(O)O[C@H](CO)[C@@H](O)[C@@H]1O[C@@H]1O[C@H](CO)[C@H](O)[C@H](O)[C@H]1O
- GDP-beta-L-colitose (MNXM18026; chebi:73932), C16H23N5O14P2, charge -2, SMILES C[C@@H]1O[C@H](OP(=O)([O-])OP(=O)([O-])OC[C@H]2O[C@@H](N3C=NC4=C3N=C(N)NC4=O)[C@H](O)[C@@H]2O)[C@@H](O)C[C@@H]1O

The same reaction in each source database:
- ModelSEED rxn47384: Lacto-N-biose + GDP-L-colitose = GDP + alpha-colitosyl-(1->2)-beta-D-galactosyl-(1->3)-N-acetyl-D-glucosamine
